IMMT (inner membrane protein, mitochondrial)
Signalling relations curated in SPIKE. Organism: Homo sapiens.

- Interacts with: KIAA1549L (Y2H) [PMID 14667819]; ARF6 (Y2H) [PMID 17145710]; ECSIT (Y2H) [PMID 17145710]; PPOX (IP) [PMID 16169070, 16713569]; HJURP (Y2H) [PMID 16169070]; CHD3 (IP) [PMID 15383276, 16713569]; SDHAF2 (Y2H) [PMID 16169070]; KIF22 (IP) [PMID 16169070, 16713569]; TXNDC9 (IP) [PMID 16169070, 16713569]; RER1 (IP) [PMID 16169070, 16713569]; MAGEA6 (Y2H) [PMID 17145710, 17353931]; KDM1A (IP) [PMID 16169070, 16713569]; SNAPIN (IP) [PMID 16169070, 16713569]; PIAS4 (IP) [PMID 15383276, 16713569]; RIF1 (Y2H) [PMID 15383276]; BMI1 (Y2H) [PMID 16169070, 17145710]; LRIF1 (Y2H) [PMID 15383276]; CFAP263 (Y2H) [PMID 16169070, 17145710]; STMN4 (IP) [PMID 16169070, 16713569]; ASCC2 (IP) [PMID 16169070, 16713569]; GSTK1 (Y2H) [PMID 17145710, 17353931]; CEP126 (Y2H) [PMID 17145710]; STX5 (IP) [PMID 16169070, 16713569]; DISC1 (Y2H) [PMID 17043677, 17145710]; NDUFB9 (IP) [PMID 16169070, 16713569]
- Interacts with: SRRT (Y2H) [PMID 16169070]; MRPL44 (IP) [PMID 16169070, 16713569]; PFDN1 (IP) [PMID 16169070, 16713569]; CSTF2 (IP) [PMID 16169070, 16713569]; UBQLN4 (IP) [PMID 16713569]; AKTIP (IP) [PMID 16169070, 16713569]; ARMCX3 (IP) [PMID 16169070, 16713569]; NIPSNAP3A (IP) [PMID 16169070, 16713569]; PLA2G15 (IP) [PMID 16169070, 16713569]; PHLDA3 (Y2H) [PMID 17145710, 17353931]; FUBP1 (IP) [PMID 16713569]; SYAP1 (IP) [PMID 16713569]; FEZ1 (IP) [PMID 15383276, 16713569]; BAG6 (IP) [PMID 16169070, 16713569]; PRRC2A (IP) [PMID 14667819, 16713569]; IMMT (Y2H) [PMID 15383276]; IMMT (Y2H) [PMID 15383276]; CCT5 (IP) [PMID 16169070, 16713569]